Candidate Homo sapiens genes, from OCR of the figure and alias matching: RPL26, TBX5

Caption: The Two Reasoning Methods Implemented in Pathmodel(A) Inference of a reaction between two known molecules.(B) Inference of reaction and metabolite structure corresponding to an unassigned m/z peak. Input data encoded in the knowledge base are in black; inferred reactions and metabolite structures are in green. In both cases, reaction substructure identification followed by inference of molecular transformations are common intermediate steps.
Paper: Inferring Biochemical Reactions and Metabolite Structures to Understand Metabolic Pathway Drift. Arnaud Belcour, et al. iScience. 2020 Feb 21;23(2):100849. PMC6997860, Figure 3
Pathway figure: Two Reasoning Methods Implemented in Pathmodel(A) Inference of a reaction between two known molecules.(B) Inference of reaction and metabolite structure corresponding to an unassigned m/z peak
